Platelet activation, Increased leads to Platelet-neutrophil interactions, Increased
Key event relationship 2456, AOP-Wiki
Upstream event: Platelet activation, Increased
Downstream event: Platelet-neutrophil interactions, Increased

Part of:
- Endothelial cell dysfunction leading to thromboinflammation (AOP 412)